A lipid-related gene of Drosophila melanogaster (LIPID MAPS Proteome Database).

GO function: phosphatidylserine binding (IDA)
GO process: apoptotic cell clearance (IMP); cell competition in a multicellular organism (IMP); defense response to bacterium (IMP); engulfment of apoptotic cell (IMP); larval locomotory behavior (IMP); neuron remodeling (IMP); phagocytosis (IMP); phagocytosis, engulfment (IMP); positive regulation of phagocytosis, engulfment (IMP); response to axon injury (IMP); salivary gland cell autophagic cell death (IMP); wing disc dorsal/ventral pattern formation (IGI)
GO component: intrinsic component of membrane (NAS)
Domains: EGF-like, conserved site; EMI_domain; Epidermal growth factor-like domain

Together, these records describe drpr, draper (Drosophila melanogaster).